Pathway figure: Exome sequencing identifies frequent mutation of MLL2 in non–small cell lung carcinoma from Chinese patients
Paper: Exome sequencing identifies frequent mutation of MLL2 in non–small cell lung carcinoma from Chinese patients. Shanye Yin, et al. Sci Rep. 2014;4:6036. PMC5381403, F1
Text mining of the figure suggests these Homo sapiens genes: EGFR, KRAS, ATR, ATM, LCK, PRKD3, FOXG1, GAS7, MITF, HERC2, RFC3, EP300, ORC5, SMARCA4, MYO16, PPP1R9B, CTR9, ENY2, EZH1, INSR, INHBA, SMYD1, NSD1, TTF1, KDM5B

Caption: Mutated genes are significantly enriched in several important signaling pathways including: (A) DNA damage and cell cycle control; (B) NF-kB signaling; (C) JAK/STAT signaling and (D) Chromatin modification. Genes with deleterious mutations are shown in red, while other key players of the signaling pathway were shown in grey.
